Organism: Cupriavidus pinatubonensis (strain JMP 134 / LMG 1197) (Cupriavidus necator (strain JMP 134))

Sub-pathway: 2-hydroxy-3-oxobutyl phosphate from D-ribulose 5-phosphate
Step 1 of 1: 3,4-dihydroxy-2-butanone 4-phosphate synthase, gene ribB (Reut_B4029), UniProt Q46TZ9, EC 4.1.99.12
  D-ribulose 5-phosphate = (2S)-2-hydroxy-3-oxobutyl phosphate + formate + H(+) [RHEA:18457]
  Cofactors: Mg(2+), Mn(2+)
  Evidence for the pathway: by sequence model

Sub-pathway: riboflavin from 2-hydroxy-3-oxobutyl phosphate and 5-amino-6-(D-ribitylamino)uracil
Step 1 of 2: 6,7-dimethyl-8-ribityllumazine synthase, gene ribH (Reut_A0769), UniProt Q474N4, EC 2.5.1.78
  (2S)-2-hydroxy-3-oxobutyl phosphate + 5-amino-6-(D-ribitylamino)uracil = 6,7-dimethyl-8-(1-D-ribityl)lumazine + phosphate + 2 H2O + H(+) [RHEA:26152]
  Function: Catalyzes the formation of 6,7-dimethyl-8-ribityllumazine by condensation of 5-amino-6-(D-ribitylamino)uracil with 3,4-dihydroxy-2-butanone 4-phosphate. This is the penultimate step in the biosynthesis of riboflavin.
  Evidence for the pathway: by sequence model

Pathway: riboflavin biosynthesis (cofactor biosynthesis) in Cupriavidus pinatubonensis (strain JMP 134 / LMG 1197) (Cupriavidus necator (strain JMP 134)).
